GSR (Homo sapiens): relations recorded in PhosphoSitePlus

GSR has its phosphorylation controlled by PRKAA1 [PMID 31530934].